Drug group: CYP3A/CYP3A4 substrate (links and references) (part 2 of 2)
KEGG drug group DG01633

Members
* D00320  Fentanyl (JAN/USP/INN)  <JP/US>
* D01399  Fentanyl citrate (JP19/USP)  <JP/US>
* D10811  Fentanyl hydrochloride (JAN)
* D03852  Droperidol and fentanyl citrate
* DG01829  Esketamine
* D07283  Esketamine (USAN/INN)
* D10627  Esketamine hydrochloride (JAN/USAN)  <US>
* DG00801  Bupivacaine
* D07552  Bupivacaine (USAN/INN)  <US>
* D01450  Bupivacaine hydrochloride (USP); Bupivacaine hydrochloride hydrate (JP19)  <JP/US>
* DG00806  Ropivacaine
* D08490  Ropivacaine (INN)
* D04048  Ropivacaine hydrochloride (USP); Ropivacaine hydrochloride hydrate (JAN)  <JP/US>
* DG00807  Levobupivacaine
* D08116  Levobupivacaine (INN)
* D01287  Levobupivacaine hydrochloride (JAN/USAN)  <JP>
* D02740  Lidocaine and prilocaine  <JP/US>
* DG00813  Oxycodone
* D05312  Oxycodone (USAN/INN)  <US>
* D00847  Oxycodone hydrochloride (USP)  <US>
* D02175  Compound oxycodone (JP19)
* D03783  Oxycodone terephthalate (USP)
* D05462  Oxycodone hydrochloride hydrate (JP19)  <JP>
* DG00814  Dihydrocodeine
* D07831  Dihydrocodeine (INN)
* D01481  Dihydrocodeine phosphate (JP19)  <JP>
* D03825  Dihydrocodeine bitartrate (USP)
* D07832  Dihydrocodeine thiocyanate
* D08695  dl-Methylephedrine hydrochloride, dihydrocodeine phosphate, diprophylline, diphenhydramine salicylate, acetaminophen and bromovalerylurea  <JP>
* DG00820  Buprenorphine
* D07132  Buprenorphine (JAN/INN)  <JP/US>
* D00836  Buprenorphine hydrochloride (JP19/USP)  <JP/US>
* D09999  Tramadol hydrochloride and acetaminophen  <JP/US>
* D11573  Oxycodone and ibuprofen
* DG00824  Tramadol
* D08623  Tramadol (INN)
* D01355  Tramadol hydrochloride (JP19/USP)  <JP/US>
* D00544  Methoxyflurane (USP/INN)
* DG00833  Dihydroergotamine
* D07837  Dihydroergotamine (INN)
* D02211  Dihydroergotamine mesylate (USP); Dihydroergotamine mesilate (JP19)  <US>
* D07838  Dihydroergotamine tartrate
* DG00834  Ergotamine
* D07906  Ergotamine (INN)
* D00679  Ergotamine tartrate (JP19/USP)  <US>
* D07585  Isopropylantipyrine, ergotamine tartrate and anhydrous caffeine  <JP>
* DG00837  Naratriptan
* D08255  Naratriptan (INN)
* D00674  Naratriptan hydrochloride (JAN/USP)  <JP/US>
* DG00839  Almotriptan
* D02824  Almotriptan (USAN)
* D02825  Almotriptan malate (USP)  <US>
* DG00840  Eletriptan
* D07887  Eletriptan (INN)
* D01973  Eletriptan hydrobromide (JAN/USAN)  <JP/US>
* D11617  Eletriptan hydrobromide monohydrate
* D10673  Ubrogepant (USAN/INN)  <US>
* DG01845  Rimegepant
* D10662  Rimegepant (USAN/INN)
* D10663  Rimegepant sulfate (USAN); Rimegepant sulfate hydrate (JAN)  <JP/US>
* DG03330  Atogepant
* D11313  Atogepant (USAN)  <US>
* D13026  Atogepant hydrate (JAN)  <JP>
* D00539  Ethosuximide (JP19/USP/INN)  <JP/US>
* D00252  Carbamazepine (JP19/USP/INN)  <JP/US>
* D00537  Topiramate (JAN/USP/INN)  <JP/US>
* D05928  Stiripentol (JAN/USAN/INN)  <JP/US>
* D07299  Lacosamide (JAN/USAN/INN)  <JP/US>
* D10915  Cannabidiol (JAN/USAN/INN)  <US>
* D11150  Cenobamate (JAN/USAN/INN)  <JP/US>
* D04300  Ganaxolone (USAN/INN)  <US>
* DG00864  Selegiline
* D03731  Selegiline (USAN/INN)  <US>
* D00785  Selegiline hydrochloride (JAN/USP)  <JP/US>
* DG01260  Safinamide
* D10158  Safinamide (USAN/INN)
* D10191  Safinamide mesylate (USAN); Safinamide mesilate (JAN)  <JP/US>
* D04641  Istradefylline (JAN/USAN/INN)  <JP/US>
* DG00885  Haloperidol
* D00136  Haloperidol (JP19/USP/INN)  <JP/US>
* D01898  Haloperidol decanoate (JAN/USP)  <JP/US>
* D08035  Haloperidol lactate  <US>
* DG00890  Bromperidol
* D01101  Bromperidol (JAN/USAN/INN)  <JP>
* D02626  Bromperidol decanoate (USAN)
* D04820  Lurasidone hydrochloride (JAN/USAN)  <JP/US>
* D00560  Pimozide (JP19/USP/INN)  <US>
* DG00897  Loxapine
* D02340  Loxapine (USAN/INN)  <US>
* D00794  Loxapine succinate (USP)  <US>
* D08148  Loxapine hydrochloride
* D00283  Clozapine (JAN/USP/INN)  <JP/US>
* DG00899  Quetiapine
* D08456  Quetiapine (INN)
* D00458  Quetiapine fumarate (JP19/USP)  <JP/US>
* D00426  Risperidone (JP19/USP/INN)  <JP/US>
* DG00906  Aripiprazole
* D01164  Aripiprazole (JP19/USP/INN)  <JP/US>
* D10355  Aripiprazole cavoxil (USAN)
* D10364  Aripiprazole lauroxil (USAN)  <US>
* D10516  Aripiprazole hydrate (JAN)  <JP/US>
* D02666  Iloperidone (USAN/INN)  <US>
* DG01305  Cariprazine
* D09997  Cariprazine (USAN/INN)
* D09876  Cariprazine hydrochloride (JAN/USAN)  <US>
* DG03365  Brexpiprazole
* D10309  Brexpiprazole (JAN/USAN/INN)  <JP/US>
* D13183  Brexpiprazole fumarate hydrate (JAN)
* D08969  Pimavanserin tartrate (USAN)  <US>
* D00293  Diazepam (JP19/USP/INN)  <JP/US>
* D01253  Clobazam (JAN/USAN/INN)  <JP/US>
* D08283  Nordazepam (INN)
* D01293  Ethyl loflazepate (JP19/INN)  <JP>
* D01514  Etizolam (JP19/INN)  <JP>
* D01316  Mexazolam (JAN/INN)
* D00387  Triazolam (JP19/USP/INN)  <JP/US>
* DG00920  Midazolam
* D00550  Midazolam (JAN/USP/INN)  <JP/US>
* D00696  Midazolam hydrochloride (USAN)  <US>
* D05028  Midazolam maleate (USAN)
* D01744  Brotizolam (JP19/USAN/INN)  <JP>
* D00457  Quazepam (JAN/USP/INN)  <JP/US>
* D01372  Zopiclone (JP19/INN)  <JP>
* DG00922  Zolpidem
* D08690  Zolpidem (INN)
* D00706  Zolpidem tartrate (JP19/USP)  <JP/US>
* D00530  Zaleplon (JAN/USP/INN)  <US>
* D02624  Eszopiclone (JAN/USP/INN)  <JP/US>
* D09388  Tasimelteon (USAN/INN)  <US>
* D11022  Lemborexant (JAN/USAN/INN)  <JP/US>
* DG00928  Imipramine
* D08070  Imipramine (INN)
* D00815  Imipramine hydrochloride (JP19/USP)  <JP/US>
* D08071  Imipramine pamoate (USP)  <US>
* DG00929  Clomipramine
* D07727  Clomipramine (INN)
* D00811  Clomipramine hydrochloride (JP19/USP)  <JP/US>
* DG00934  Amitriptyline
* D07448  Amitriptyline (INN)
* D00809  Amitriptyline hydrochloride (JP19/USP)  <JP/US>
* DG00943  Citalopram
* D07704  Citalopram (USP/INN)
* D00822  Citalopram hydrobromide (USP)  <US>
* D07705  Citalopram hydrochloride
* DG00945  Sertraline
* D02360  Sertraline (INN)
* D00825  Sertraline hydrochloride (JAN/USP)  <JP/US>
* DG00947  Escitalopram
* D07913  Escitalopram (INN)
* D02567  Escitalopram oxalate (JAN/USP)  <JP/US>
* DG00951  Mianserin
* D08216  Mianserin (INN)
* D01358  Mianserin hydrochloride (JAN/USAN)  <JP>
* DG00952  Trazodone
* D08626  Trazodone (INN)
* D00820  Trazodone hydrochloride (JAN/USP)  <JP/US>
* DG02838  Mirtazapine
* D00563  Mirtazapine (JAN/USP/INN)  <JP/US>
* D11056  Mirtazapine hydrate (JAN)
* DG00959  Venlafaxine
* D08670  Venlafaxine (INN)
* D00821  Venlafaxine hydrochloride (JAN/USP)  <JP/US>
* D12403  Venlafaxine besylate monohydrate  <US>
* D04314  Gepirone hydrochloride (USAN)  <US>
* DG00963  Desvenlafaxine
* D07793  Desvenlafaxine (INN)  <US>
* D02570  Desvenlafaxine succinate (USAN); Desvenlafaxine succinate hydrate (JAN)  <US>
* D11619  Desvenlafaxine succinate anhydrous
* DG00964  Vilazodone
* D09698  Vilazodone (USAN/INN)
* D09699  Vilazodone hydrochloride (USAN)  <US>
* DG00965  Vortioxetine
* D10184  Vortioxetine (USAN)
* D10185  Vortioxetine hydrobromide (JAN/USAN)  <JP/US>
* D12544  Vortioxetine hemihydrobromide (USAN)
* D11793  Zuranolone (JAN/USAN/INN)  <JP/US>
* D01832  Modafinil (JAN/USP/INN)  <JP/US>
* D03215  Armodafinil (USAN/INN)  <US>
* DG00983  Donepezil
* D07869  Donepezil (JAN/INN)  <JP>
* D00670  Donepezil hydrochloride (JP19/USP)  <JP/US>
* DG00985  Galantamine
* D04292  Galantamine (USAN/INN)
* D02173  Galantamine hydrobromide (JAN/USP)  <JP/US>
* DG00993  Cevimeline
* D07667  Cevimeline (INN)
* D00661  Cevimeline hydrochloride (USAN); Cevimeline hydrochloride hydrate (JAN)  <JP/US>
* DG00999  Methadone
* D08195  Methadone (BAN)
* D02102  Methadone hydrochloride (JAN/USP)  <JP/US>
* DG01000  Levacetylmethadol
* D04716  Levomethadyl acetate (USAN); Levacetylmethadol (INN)
* D00840  Levomethadyl acetate hydrochloride (USAN)
* D08575  Tetrabenazine (JAN/INN)  <JP/US>
* DG03021  Pitolisant
* D10749  Pitolisant (USAN/INN)
* D11490  Pitolisant hydrochloride (JAN/USAN)  <JP/US>
* DG02115  Valbenazine
* D10675  Valbenazine (USAN/INN)
* D10999  Valbenazine tosylate (USAN); Valbenazine tosilate (JAN)  <JP/US>
* DG01015  Hydroxychloroquine
* D08050  Hydroxychloroquine (INN)
* D02114  Hydroxychloroquine sulfate (JAN/USP)  <JP/US>
* DG01019  Quinine
* D08460  Quinine (BAN)
* D01663  Quinine ethylcarbonate (JP19)
* D02261  Quinine hydrochloride hydrate (JP19)
* D02262  Quinine sulfate (USP); Quinine sulfate hydrate (JP19)  <US>
* D05681  Quinine ascorbate (USAN)
* D08461  Quinine dihydrochloride
* D11252  Fexinidazole (USAN/INN)  <US>
* D00471  Praziquantel (JAN/USP/INN)  <JP/US>
* DG01040  Flunisolide
* C07005  Flunisolide
* D00324  Flunisolide (JAN/USP)  <US>
* D04214  Flunisolide acetate (USAN)
* D01703  Ciclesonide (JAN/USAN/INN)  <JP/US>
* D08699  Salmeterol xinafoate and fluticasone propionate  <JP/US>
* DG01051  Salmeterol
* D05792  Salmeterol (USAN/INN)
* D00687  Salmeterol xinafoate (JAN/USP)  <JP/US>
* DG01055  Procaterol
* D08424  Procaterol (INN)
* D02404  Procaterol hydrochloride (USAN)
* D05366  Procaterol hydrochloride hydrate (JP19)  <JP>
* DG01057  Indacaterol
* D09318  Indacaterol (USAN/INN)
* D09319  Indacaterol maleate (JAN/USAN)  <JP>
* D11009  Indacaterol acetate (JAN)
* D09595  Budesonide and formoterol fumarate dihydrate  <JP/US>
* D10501  Fluticasone furoate and vilanterol trifenatate  <JP/US>
* D10506  Fluticasone propionate and formoterol fumarate hydrate  <JP>
* D10533  Umeclidinium bromide and vilanterol  <JP/US>
* D10505  Glycopyrronium bromide and indacaterol maleate  <JP>
* DG01065  Pranlukast
* D08408  Pranlukast (INN)
* D02732  Pranlukast hydrate (JP19)  <JP>
* DG01066  Montelukast
* D08229  Montelukast (INN)
* D00529  Montelukast sodium (JP19/USP)  <JP/US>
* DG01074  Ethylmorphine
* D07929  Ethylmorphine (BAN)
* D02205  Ethylmorphine hydrochloride hydrate (JP19)
* DG01075  Hydrocodone
* D08045  Hydrocodone (INN)
* D03725  Hydrocodone bitartrate (USP)  <US>
* D04461  Hydrocodone polistirex (USAN)
* D08046  Hydrocodone hydrochloride
* DG01076  Codeine
* C06174  Codeine
* D00195  Codeine (USP)
* D02101  Codeine phosphate (USP); Codeine phosphate hydrate (JP19)  <JP>
* D03579  Codeine polistirex (USAN)
* D03580  Codeine sulfate (USP)  <US>
* D07740  Codeine hydrochloride
* D12312  Codeine phosphate and chlorpheniramine maleate  <US>
* D04340  Dextromethorphan hydrobromide and potassium cresolsulfonate  <JP>
* D04313  Dihydrocodeine phosphate, dl-methylephedrine hydrochloride and Chlorpheniramine maleate  <JP>
* D04447  Betamethasone and d-chlorpheniramine maleate  <JP>
* D12313  Chlorpheniramine polistirex and codeine polistirex
* DG01108  Levocetirizine
* D07402  Levocetirizine (USAN/INN)
* D08118  Levocetirizine dihydrochloride (USP); Levocetirizine hydrochloride (JAN)  <JP/US>
* D00364  Loratadine (JAN/USP/INN)  <JP/US>
* D01478  Ebastine (JP19/USAN/INN)  <JP>
* DG01118  Rupatadine
* D07407  Rupatadine (USAN/INN)
* D08497  Rupatadine fumarate (JAN/USAN)  <JP>
* DG01119  Doxapram
* D07873  Doxapram (INN)
* D01872  Doxapram hydrochloride (USP); Doxapram hydrochloride hydrate (JP19)  <JP/US>
* DG01135  Dorzolamide
* D07871  Dorzolamide (INN)
* D00653  Dorzolamide hydrochloride (JP19/USP)  <JP/US>
* D10512  Brinzolamide and timolol maleate  <JP>
* D08493  Dorzolamide hydrochloride and timolol maleate (JP19)  <JP/US>
* D06405  Nalfurafine hydrochloride (JAN/USAN)  <JP>
* DG01307  Rilmazafone
* D08481  Rilmazafone (INN)
* D01564  Rilmazafone hydrochloride hydrate (JP19)  <JP>
* DG01333  Sarpogrelate
* D08508  Sarpogrelate (INN)
* D01624  Sarpogrelate hydrochloride (JP19)  <JP>
* DG01430  Paclitaxel
* D00491  Paclitaxel (JAN/USP/INN)  <JP/US>
* D05333  Paclitaxel poliglumex (USAN/INN)
* DG03044  Brepocitinib
* D11537  Brepocitinib (USAN)
* D11538  Brepocitinib tosylate (USAN)  <US>
* DG03177  Imlunestrant
* D12216  Imlunestrant (USAN)
* D12217  Imlunestrant tosylate (USAN); Imlunestrant tosilate (JAN)  <JP/US>
* DG03257  Orforglipron
* D12536  Orforglipron (USAN)
* D12529  Orforglipron calcium (JAN/USAN)  <US>
* DG03259  Zilurgisertib
* D12547  Zilurgisertib (USAN/INN)
* D12548  Zilurgisertib fumarate (USAN)  <US>
* D01098  Maxacalcitol (JAN/USAN/INN)  <JP>
* D01145  Azelnidipine (JP19/INN)  <JP>
* D01176  Blonanserin (JP19/INN)  <JP>
* D01418  Tamibarotene (JAN/USAN/INN)  <JP>
* D01468  Nemonapride (JAN/INN)  <JP>
* D04052  Epinephrine and lidocaine hydrochloride  <JP/US>
* D04446  Betamethasone acetate and betamethasone sodium phosphate  <JP/US>
* D04813  Lidocaine hydrochloride and epinephrine bitartrate  <JP/US>
* D08856  Anamorelin hydrochloride (JAN/USAN)  <JP>
* D09594  Olmesartan medoxomil and azelnidipine  <JP>
* D10524  Azilsartan and amlodipine besilate  <JP>
* D10525  Valsartan and cilnidipine  <JP>
* D10897  Teneligliptin and canagliflozin  <JP>
* D11314  Difamilast (JAN/USAN)  <JP/US>
* D12611  Vornorexant hydrate (JAN)  <JP>
* D12628  Vepdegestrant (JAN/USAN/INN)  <US>
* D12838  Asundexian (JAN/USAN/INN)  <US>
* D13223  Oveporexton (JAN/USAN/INN)  <JP>
* DG03280  Dordaviprone
* D12733  Dordaviprone (USAN/INN)
* D12734  Dordaviprone hydrochloride (JAN/USAN)  <JP/US>
* DG03287  Brensocatib
* D12120  Brensocatib (USAN/INN)
* D12746  Brensocatib hydrate (JAN)  <JP/US>
* D11628  Benzhydrocodone and acetaminophen  <US>
* D11656  Azelastine hydrochloride and fluticasone propionate  <US>
* D11706  Omeprazole and sodium bicarbonate  <US>
* D11851  Butalbital, acetaminophen, caffeine and codeine phosphate  <US>
* D11860  Butalbital, aspirin, caffeine and codeine  <US>
* D12130  Drospirenone, ethinyl estradiol and levomefolate calcium  <US>
* D12497  Drospirenone and estradiol  <US>
* D12756  Vonoprazan and amoxicillin  <US>
* D13120  Avutometinib and defactinib  <US>
* D13099  Milsaperidone (USAN)  <US>
* DG01850  Benzhydrocodone
* D10612  Benzhydrocodone (USAN/INN)
* D10692  Benzhydrocodone hydrochloride (USAN)
* DG01977  Dihydroergotoxine
* D07839  Dihydroergotoxine
* D02268  Ergoloid mesylates (USP); Dihydroergotoxine mesilate (JP19)
* D01562  Aranidipine (JAN/INN)
* D01855  Mozavaptane hydrochloride (JAN)
* D04338  Dihydrocodeine phosphate, ephedrine hydrochloride and ammmonium chloride
* D08697  Platycodon fluidextract, glycyrrhiza extract, plantago herb extract, peony root extract and dihydrocodeine phosphate
* D11553  Lidocaine and tetracaine  <US>
* D11616  Aspirin and omeprazole
* Hydrocortisone
* D00088  Hydrocortisone (JP19/USP/INN)  <JP/US>
* D00165  Hydrocortisone acetate (JP19/USP)  <US>
* D00976  Hydrocortisone cypionate
* D00977  Hydrocortisone sodium phosphate (JP19/USP)  <JP>
* D00978  Hydrocortisone sodium succinate (JP19/USP)  <JP/US>
* D01442  Hydrocortisone succinate (JP19)
* D01619  Hydrocortisone butyrate (JP19/USP)  <JP/US>
* D01886  Hydrocortisone probutate (USAN); Hydrocortisone butyrate propionate (JAN)  <JP>
* D02288  Hydrocortisone valerate (USP)  <US>
* D04467  Hydrocortisone hemisuccinate (USP)
* D06876  Hydrocortisone aceponate (INN)
* D09796  Hydrocortisone caproate (JAN)
* D00472  Prednisolone (JP19/USP/INN)  <JP/US>
* D11858  Omeprazole magnesium, amoxicillin and rifabutin  <US>
* Cisapride
* D00274  Cisapride (USP/INN)
* D02092  Cisapride (JAN)
* Dolasetron
* D07867  Dolasetron (INN)
* D00725  Dolasetron mesylate (USP)
* Naloxegol
* D10479  Naloxegol (USAN/INN)
* D10375  Naloxegol oxalate (USAN)  <US>
* D10865  Bexagliflozin (USAN)  <US>
* D04768  Lonafarnib (JAN/USAN/INN)  <JP/US>
* D09017  Ticagrelor (JAN/USAN/INN)  <JP/US>
* D00297  Digitoxin (JAN/USP/INN)
* Dronedarone
* D02537  Dronedarone (INN)
* D03914  Dronedarone hydrochloride (USP)  <US>
* Ranolazine
* D05700  Ranolazine (USAN/INN)  <US>
* D05701  Ranolazine hydrochloride (USAN)
* D09572  Riociguat (JAN/USAN/INN)  <JP/US>
* D12963  Macitentan and tadalafil  <JP/US>
* Conivaptan
* D07748  Conivaptan (INN)
* D01236  Conivaptan hydrochloride (JAN/USAN)
* Lercanidipine
* D08111  Lercanidipine (INN)
* D01849  Lercanidipine hydrochloride (JAN/USAN)
* D11776  Sparsentan (JAN/USAN/INN)  <US>
* D10711  Pemafibrate (JAN)  <JP>
* Isotretinoin
* D00348  Isotretinoin (JAN/USP)  <JP/US>
* D04636  Isotretinoin anisatil (USAN)
* Erythromycin
* D00140  Erythromycin (JP19/USP/INN)  <JP/US>
* D00851  Erythromycin estolate (USP); Erythromycin estorate (JAN)
* D01361  Erythromycin ethylsuccinate (JP19/USP)  <JP/US>
* D02009  Erythromycin lactobionate (JP19/USP)  <JP/US>
* D02184  Erythromycin stearate (JP19/USP)  <JP>
* D02523  Erythromycin acistrate (USAN)
* D02524  Erythromycin gluceptate (USP)
* D02525  Erythromycin propionate (USAN)
* D03098  Berythromycin (USAN/INN)
* D04054  Erythromycin salnacedin (USAN)
* D07909  Erythromycin thiocyanate
* D07910  Erythromycin stinoprate (INN)
* D10461  Dienogest and estradiol valerate  <US>
* D12586  Mifepristone and misoprostol  <JP>
* D12137  Elagolix, estradiol and norethisterone  <US>
* D01710  Roxithromycin (JP19/USAN/INN)  <JP>
* D01078  Telithromycin (JAN/USAN/INN)
* D00427  Ritonavir (JAN/USP/INN)  <JP/US>
* Ensitrelvir
* D12619  Ensitrelvir (USAN/INN)
* D12353  Ensitrelvir fumarate (USAN); Ensitrelvir fumaric acid (JAN)  <JP/US>
* Delavirdine
* D07782  Delavirdine (INN)
* D00895  Delavirdine mesylate (USAN); Delavirdine mesilate (JAN)
* Rilpivirine
* D09720  Rilpivirine (JAN/USAN/INN)  <JP>
* D09958  Rilpivirine hydrochloride (JAN/USAN)  <JP/US>
* D10624  Doravirine (JAN/USAN/INN)  <JP/US>
* Simeprevir
* D10081  Simeprevir (JAN/USAN)
* D10469  Simeprevir sodium (JAN)
* D10093  Asunaprevir (JAN/USAN)
* D10625  Elbasvir (JAN/USAN/INN)
* Grazoprevir
* D11565  Grazoprevir (USAN/INN)
* D10639  Grazoprevir (USAN); Grazoprevir hydrate (JAN)
* D10582  Dasabuvir, ombitasvir, paritaprevir and ritonavir
* D10882  Daclatasvir, asunaprevir and beclabuvir
* D11521  Lamivudine, nevirapine and zidovudine
* D10571  Rilpivirine hydrochloride, tenofovir disoproxil fumarate and emtricitabine  <US>
* D10756  Elvitegravir, cobicistat, emtricitabine and tenofovir disoproxil  <US>
* D02498  Lopinavir and ritonavir  <JP/US>
* D10832  Darunavir and cobicistat  <JP/US>
* D10835  Emtricitabine and tenofovir alafenamide  <JP/US>
* D10755  Elvitegravir, cobicistat, emtricitabine and tenofovir alafenamide  <JP/US>
* D10836  Emtricitabine, rilpivirine and tenofovir alafenamide  <JP/US>
* D11282  Dolutegravir sodium and rilpivirine hydrochloride  <JP/US>
* D11382  Darunavir, cobicistat, emtricitabine and tenofovir alafenamide  <JP/US>
* D11396  Doravirine, lamivudine and tenofovir disoproxil  <US>
* D10564  Amenamevir (JAN/INN)  <JP>
* Lenacapavir
* D12161  Lenacapavir (USAN/INN)
* D12162  Lenacapavir sodium (JAN/USAN)  <JP/US>
* Vincristine
* D08679  Vincristine (INN)
* D02197  Vincristine sulfate (JP19/USP)  <JP/US>
* Vindesine
* D06304  Vindesine (USAN/INN)
* D01769  Vindesine sulfate (JAN/USAN)  <JP>
* Cabazitaxel
* D09755  Cabazitaxel (USAN/INN)
* D10452  Cabazitaxel acetonate (JAN)  <JP/US>
* Ponatinib
* D09950  Ponatinib (USAN/INN)
* D09951  Ponatinib hydrochloride (JAN/USAN)  <JP/US>
* D10766  Osimertinib mesylate (USAN); Osimertinib mesilate (JAN)  <JP/US>
* Mobocertinib
* D12001  Mobocertinib (USAN/INN)
* D11969  Mobocertinib succinate (JAN)
* D10551  Ceritinib (JAN/USAN/INN)  <JP/US>
* D11012  Lorlatinib (JAN/USAN/INN)  <JP/US>
* D10688  Abemaciclib (JAN/USAN/INN)  <JP/US>
* Tucatinib
* D11141  Tucatinib (USAN/INN)  <US>
* D12442  Tucatinib ethanolate (JAN)  <JP>
* Sevabertinib
* D13098  Sevabertinib (USAN)
* D13116  Sevabertinib hydrate (JAN)  <JP/US>
* D11977  Fruquintinib (JAN/USAN)  <JP/US>
* D10223  Ibrutinib (JAN/USAN)  <JP/US>
* Acalabrutinib
* D10893  Acalabrutinib (JAN/USAN/INN)  <JP/US>
* D11720  Acalabrutinib maleate (USAN)
* D12704  Acalabrutinib maleate hydrate (JAN)  <JP/US>
* D11422  Zanubrutinib (JAN/USAN/INN)  <JP/US>
* D10560  Idelalisib (JAN/USAN/INN)  <US>
* Copanlisib
* D10867  Copanlisib (USAN/INN)
* D10797  Copanlisib hydrochloride (USAN)
* D10798  Copanlisib hydrochloride hydrate (JAN)
* Cabozantinib
* D10062  Cabozantinib (USAN)
* D10095  Cabozantinib s-malate (USAN); Cabozantinib malate (JAN)  <JP/US>
* D13256  Cabozantinib laurylsulfate (USAN)  <US>
* Lenvatinib
* D09919  Lenvatinib (USAN/INN)
* D09920  Lenvatinib mesylate (USAN); Lenvatinib mesilate (JAN)  <JP/US>
* Quizartinib
* D09955  Quizartinib (USAN/INN)
* D09956  Quizartinib dihydrochloride (USAN); Quizartinib hydrochloride (JAN)  <JP/US>
* Larotrectinib
* D11137  Larotrectinib (USAN/INN)
* D11138  Larotrectinib sulfate (JAN/USAN)  <JP/US>
* D11371  Capivasertib (JAN/USAN)  <JP/US>
* D10761  Polatuzumab vedotin (USAN); Polatuzumab vedotin (genetical recombination) (JAN)  <JP/US>
* D06637  Romidepsin (JAN/USAN/INN)  <JP/US>
* Sonidegib
* D10119  Sonidegib (USAN/INN)
* D10729  Sonidegib phosphate (USAN)  <US>
* D09730  Olaparib (JAN/USAN/INN)  <JP/US>
* Vorasidenib
* D11834  Vorasidenib (USAN/INN)
* D11835  Vorasidenib citrate (USAN); Vorasidenib citric acid hydrate (JAN)  <JP/US>
* D12055  Sotorasib (JAN/USAN)  <JP/US>
* D12049  Camizestrant (JAN/USAN)  <JP/US>
* D12975  Nerandomilast (JAN/USAN/INN)  <JP/US>
* Dantrolene
* D02347  Dantrolene (USAN/INN)
* D02274  Dantrolene sodium (USP); Dantrolene sodium hydrate (JP19)  <JP/US>
* D03844  Phenytoin, phenobarbital and caffeine and sodium benzoate
* D00538  Zonisamide (JP19/USP/INN)  <JP/US>
* Perampanel
* D08964  Perampanel (JAN/USAN)  <JP/US>
* D10780  Perampanel hydrate (JAN)  <JP/US>
* D00225  Alprazolam (JP19/USP/INN)  <JP/US>
* D02615  Chlorpromazine hydrochloride, promethazine hydrochloride and phenobarbital
* D00311  Estazolam (JP19/USP/INN)  <JP/US>
* D10082  Suvorexant (JAN/USAN)  <JP/US>
* Daridorexant
* D11886  Daridorexant (USAN/INN)
* D11887  Daridorexant hydrochloride (JAN/USAN)  <JP/US>
* D10964  Omaveloxolone (USAN/INN)  <US>
* Mefloquine
* D04895  Mefloquine (USAN/INN)
* D00831  Mefloquine hydrochloride (JP19/USP)  <JP/US>
* D02484  Artemether and lumefantrine  <JP/US>
* Dexchlorpheniramine
* D07803  Dexchlorpheniramine (INN)
* D00668  Dexchlorpheniramine maleate (USP); d-Chlorpheniramine maleate (JP19)  <JP/US>
* D00234  Astemizole (JAN/USP/INN)
* D00521  Terfenadine (JAN/USAN/INN)
* D11700  Elexacaftor, ivacaftor and tezacaftor  <US>
* D13024  Vanzacaftor, tezacaftor and deutivacaftor  <US>
* D09881  Cobicistat (JAN/USAN/INN)  <US>
* Isavuconazonium
* D10644  Isavuconazonium (USAN)
* D10643  Isavuconazonium sulfate (JAN/USAN)  <JP/US>
* Colforsin
* D03584  Colforsin (USAN/INN)
* D01697  Colforsin daropate hydrochloride (JAN)
* Iberdomide
* D11134  Iberdomide (USAN/INN)
* D11135  Iberdomide hydrochloride (JAN/USAN)  <US>
* Taletrectinib
* D12363  Taletrectinib (USAN/INN)
* D12364  Taletrectinib adipate (JAN/USAN)  <JP/US>
* D03009  Atrasentan hydrochloride (JAN/USAN)  <US>
* D10892  Esaxerenone (JAN/INN)  <JP>
* D11336  Relacorilant (USAN)  <US>
* D11431  Tavapadon (USAN/INN)  <US>
* D12308  Pivekimab sunirine (USAN)  <US>
* D13246  Doravirine and islatravir  <JP/US>
* D13265  Daraxonrasib (USAN/INN)  <US>
* Temsavir
* D10734  Temsavir (USAN/INN)
* D10707  Fostemsavir (USAN)
* D10708  Fostemsavir tromethamine (USAN)  <US>
* Ensartinib
* D11346  Ensartinib (USAN)
* D11356  Ensartinib hydrochloride (USAN)  <US>
* D11873  Rilzabrutinib (JAN/USAN/INN)  <JP/US>
* D12419  Ziftomenib (USAN/INN)  <US>
* D12860  Suzetrigine (USAN/INN)  <US>
* D11966  Cabotegravir and rilpivirine  <US>
* D01425  Lopinavir (JAN/USP/INN)
* D05152  Netupitant (USAN/INN)
* D09987  Vaniprevir (JAN/USAN/INN)
* D12506  Sunvozertinib (USAN/INN)  <US>
* D12253  Aficamten (JAN/USAN/INN)
* D12899  Zidesamtinib (USAN/INN)  <US>
